A compound

Properties:
- Formula: C28H40N2O5
- Exact mass: 484.2937
- Mol weight: 484.63

The compound described above: Gallopamil
KEGG compound C13764

Comment:
- Same as: D08009

Cross-references:
- CAS: 16662-47-8
- PubChem: 854012
- NIKKAJI: J13.326D
